Complex: PITPNM2-PTK2B complex
Species: Homo sapiens
Database: CORUM
Description: The protein tyrosine kinase PYK2 has been implicated in signaling pathways activated by G-protein-coupled receptors, intracellular calcium, and stress signals. The three Nir proteins (NIR1, NIR2, and NIR3) bind to the amino-terminal domain of PYK2. Nirs are calcium-binding proteins that exhibit phosphatidylinositol (PI) transfer activity in vivo. Activation of PYK2 by agents that elevate intracellular calcium or by phorbol ester induce tyrosine phosphorylation of Nirs. The Nir and rdgB proteins seem to represent a new family of evolutionarily conserved PYK2-binding proteins that play a role in the control of calcium and phosphoinositide metabolism downstream of G-protein-coupled receptors (PMID: 10022914).
Synonyms: PYK2-NIR3 complex
Functions: protein tyrosine kinase activity; calcium ion binding; phosphatidylinositol transfer activity; protein tyrosine kinase binding
Drugs: Lorlatinib impacts focal adhesion signaling and shows polypharmacology in ROS1+ lung cancer by targeting ROS1 and PYK2 (PMID: 37848034).
Cell line: HEK293 cells, human fetal brain tissue
Purification: two hybrid; coimmunoprecipitation
Reference: PMID 10022914

Subunits (2):
- PITPNM2 (phosphatidylinositol transfer protein membrane associated 2): Membrane-associated phosphatidylinositol transfer protein 2
- PTK2B (protein tyrosine kinase 2 beta): Protein-tyrosine kinase 2-beta
